Curated chemical-gene interactions, Comparative Toxicogenomics Database
Organism: Rattus norvegicus

Effects on cell and tissue processes:
- [1,2-bis(2,4,6-tribromophenoxy)ethane affects cellular metabolic process] which results in increased abundance of the compound, in Serum (PMID 38969211)

Compound: 2,6-xylidine (MeSH C007766)
